Category: ABCB;Active_transporters
Organism: Homo sapiens
Source: Surfaceome, subclasses

Members (5):
ABCB1, ABCB11, ABCB4, ABCB5, ABCB9